Organism: Pisum sativum (Garden pea) (Lathyrus oleraceus)

Sub-pathway: trans-4-coumarate from trans-cinnamate
Step 1 of 1: Trans-cinnamate 4-monooxygenase, gene CYP73A9, UniProt Q43067, EC 1.14.14.91
  (E)-cinnamate + reduced [NADPH--hemoprotein reductase] + O2 = (E)-4-coumarate + oxidized [NADPH--hemoprotein reductase] + H2O + H(+) [RHEA:10608]
  Cofactors: heme
  Location: Membrane; Single-pass membrane protein
  Evidence for the pathway: curator inference

Pathway: trans-4-coumarate biosynthesis (phenylpropanoid metabolism) in Pisum sativum (Garden pea) (Lathyrus oleraceus).
